Virol B
KEGG compound C19994
Also called: (8S,9Z)-9-Heptadecene-4,6-diyne-1,8-diol

Properties
Formula: C17H26O2
Exact mass: 262.1933
Mol weight: 262.39

Classification
Lipids > FA  Fatty acyls > FA05 Fatty alcohols
Phytochemical compounds > Fatty acids related compounds > Fatty acids > Polyynes
Natural toxins > Phytotoxins > Others > Polyynes

Cross-references
PubChem: 135626460
ChEBI: 138869
LIPIDMAPS: LMFA05000750
